Organism: Homo sapiens
Source: DEPOD

Protein substrates and sites (5):
- MBP (myelin basic protein): (in vitro); PMID 7929060
- TRIP6 (thyroid hormone receptor interactor 6): Tyr-55 PSEQCyQAPGG (in vitro and in vivo); PMID 17591779
- IRS1 (insulin receptor substrate 1): (in vitro and in vivo); PMID 17638892
- PDCD10 (programmed cell death 10): (in vitro); PMID 17657516
- NFKBIA (NFKB inhibitor alpha): Tyr-42 MKDEEyEQMVK (in vitro and in vivo); PMID 11106428, 9882613

Phosphatase: PTPN13 (protein tyrosine phosphatase non-receptor type 13)
